Target: KPRP
Organism: Homo sapiens
Identifier: Q5T749
Protein name: Keratinocyte proline-rich protein

Regulation collected from pathway and interaction resources:
- Binding partners, no direction known: TNS2 [HuRI, IntAct; PMID 27107012, 32296183]

Intercellular roles and location: intracellular